PETISCO, pid-1 variant
Organism: Caenorhabditis elegans
Complex Portal accession: CPX-4306
Also called: pid-3, erh-2, tofu-6 and ife-3 small RNA complex

Involved in the processing of substrate RNAs in the gene silencing pathway. When bound to pid-1, it is specifically required for the biogenesis of 21U RNAs, which are a class of 21 nucleotide piRNAs that possess a uracil residue at the 5-prime end. pid-1 is required for stabilising 21U precursor RNA molecules, whilst ife-3 is required for the interaction with capped 21U precursor RNA molecules.

Properties: There is some evidence that ERH-2 may be present as a dimer in the complex.

Gene Ontology: 21U-RNA binding (GO:0034583); 21U-RNA metabolic process (GO:0034585); RNA cap binding (GO:0000339); RNA cap binding complex (GO:0034518); piRNA processing (GO:0034587)

Components:
- ife-3 (Eukaryotic translation initiation factor 4E-3, UniProt O61955)
- pid-3 (Protein pid-3, UniProt O76616)
- tofu-6 (Embryonic developmental protein tofu-6, UniProt Q09293)
- pid-1 (Protein pid-1, UniProt Q19541)
- erh-2 (Enhancer of rudimentary homolog 2, UniProt Q20057)

Evidence: physical interaction evidence used in manual assertion (ECO:0000353); intact:EBI-2415585
References: PMID 31147388